Organism: Metarhizium robertsii ARSEF 23
Core enzymes: NRPS

Genes, in cluster order
- dtxS4 (MAA_10046; XP_007826235.2): decarboxylase DtxS4
- dtxS3 (MAA_10045; XP_007826234.2): aldo-keto reductase DtxS3
- dtxS2 (MAA_10044; XP_007826233.2): cytochrome P450 monooxygenase DtxS2
- dtxS1 (MAA_10043; XP_007826232.2): nonribosomal peptide synthetase DtxS1
- MAA_10042 (XP_007826231.1): 2OG-Fe(II)-dependent dioxygenase MAA_10042

References: PMID 22232661, doi:10.1073/pnas.1115983109

The cluster makes destruxin E (FunBGCs FBGC00346).